Category: mouse (part 1 of 2)
Organism: Homo sapiens
Source: PanglaoDB, flag

Members (4336):
1. 2, A1CF, A2APA5, A2M, A3FIN4, A4GALT, A7KBS4, AAK1, AANAT, AARD, AATF, ABAT, ABCA1, ABCA13, ABCA3, ABCB4, ABCB9, ABCC2, ABCC3, ABCC4, ABCC5, ABCC8, ABCC9, ABCD3, ABCG2, ABCG5, ABCG8, ABHD11, ABHD16A, ABHD2, ABHD3, ABI3, ABLIM3, ABR, ACADM, ACADSB, ACADVL, ACAN, ACAT2, ACBD5, ACBD7, ACE, ACER2, ACER3, ACHE, ACKR1, ACKR2, ACKR3, ACLY, ACO2
2. ACP5, ACR, ACSBG1, ACSL1, ACSL4, ACSL5, ACSL6, ACSM2A, ACSM2B, ACSM4, ACSS2, ACTA1, ACTA2, ACTC1, ACTG2, ACTN1, ACTN2, ACTN3, ACTRT2, ACVR1C, ACVRL1, ACYP1, ADAM10, ADAM12, ADAM19, ADAM21, ADAM28, ADAM30, ADAM32, ADAM33, ADAM8, ADAMDEC1, ADAMTS1, ADAMTS10, ADAMTS13, ADAMTS14, ADAMTS4, ADAMTS5, ADAMTS6, ADAMTS9, ADAMTSL4, ADARB1, ADCY1, ADCY8, ADCYAP1, ADD2, ADGRA1, ADGRB1, ADGRD1, ADGRE1
3. ADGRE5, ADGRF5, ADGRG1, ADGRG4, ADGRG5, ADGRL2, ADGRL4, ADH1A, ADH7, ADIPOQ, ADIPOR1, ADIPOR2, ADM, ADM2, ADORA2A, ADORA2B, ADORA3, ADPGK, ADPRHL1, ADRA1B, ADRB1, ADRB2, ADRB3, AEBP1, AFF3, AFP, AGA, AGAP1, AGER, AGPAT1, AGR2, AGRP, AGT, AGXT2, AHDC1, AHNAK2, AHR, AHSG, AIF1, AIF1L, AIM2, AJUBA, AK1, AK4, AK7, AK8, AKAP12, AKAP4, AKAP5, AKAP7
4. AKAP8L, AKR1B10, AKT1, AKT2, ALAD, ALAS2, ALB, ALCAM, ALDH1A1, ALDH1A2, ALDH1A3, ALDH1L1, ALDH2, ALDH6A1, ALDOB, ALDOC, ALKBH7, ALOX12, ALOX15, ALOX5, ALOX5AP, ALPI, ALPK3, ALPL, ALX4, AMBP, AMH, AMHR2, AMIGO2, AMOTL2, AMPD1, AMY2B, ANG, ANGPT1, ANGPT2, ANGPT4, ANGPTL2, ANGPTL4, ANKRD1, ANKRD2, ANKRD7, ANLN, ANO1, ANO2, ANO6, ANPEP, ANXA1, ANXA10, ANXA11, ANXA13
5. ANXA4, ANXA5, ANXA8, AOAH, AOC3, AP1S3, APBB1IP, APC, APELA, APH1B, APLN, APLNR, APOA1, APOA2, APOA4, APOA5, APOB, APOBEC1, APOBEC2, APOC1, APOC3, APOD, APOE, APOH, APOL6, APOLD1, APOM, APPL2, AQP1, AQP11, AQP2, AQP3, AQP4, AQP5, AQP6, AQP7, AQP8, AQP9, AR, ARAP1, ARAP3, ARC, AREG, ARG1, ARG2, ARHGAP10, ARHGAP15, ARHGAP21, ARHGAP24, ARHGAP26
6. ARHGAP45, ARHGAP9, ARHGDIB, ARHGDIG, ARHGEF1, ARHGEF15, ARHGEF28, ARID3A, ARID4A, ARID5A, ARID5B, ARL11, ARL4D, ARL6, ARMCX3, ARNT, ARRDC2, ARSG, ART3, ARVCF, ARX, ASAP3, ASB2, ASB4, ASB5, ASCL1, ASCL2, ASCL3, ASGR1, ASIC1, ASIC3, ASIC5, ASL, ASMT, ASNS, ASPA, ASPM, ASPN, ASPRV1, ASS1, ASTN1, ATF4, ATF5, ATF6B, ATG12, ATG16L1, ATG4B, ATIC, ATL1, ATL2
7. ATL3, ATOH1, ATP13A2, ATP13A5, ATP2A2, ATP2A3, ATP2B2, ATP2C2, ATP4B, ATP5MK, ATP6V0A1, ATP6V0D2, ATP6V1B1, ATP6V1C2, ATP6V1G3, ATP6V1H, ATP7A, ATP7B, ATP8A1, ATRX, ATXN1, AURKB, AVIL, AVP, AVPI1, AVPR1A, AVPR2, AXIN2, AXL, AZGP1, B2KG20, B2RUI1, B3GALT1, B3GALT2, B3GAT1, B3GAT2, B4GALNT1, B9D1, BAALC, BACE1, BACE2, BACH2, BAG3, BAIAP3, BANK1, BARHL2, BARX2, BATF3, BBC3, BBS10
8. BCAM, BCAR3, BCAS1, BCAT1, BCAT2, BCHE, BCL11A, BCL11B, BCL2, BCL2L14, BCL3, BCL6, BCL7A, BDKRB1, BDKRB2, BDNF, BDP1, BEND5, BEX1, BEX2, BGLAP, BGN, BHLHA15, BHLHE41, BHMT, BICD2, BIN2, BIRC2, BIRC3, BIRC5, BLK, BLNK, BMI1, BMP1, BMP2, BMP4, BMP5, BMP6, BMP7, BMPR2, BMX, BNC2, BNIP3, BOK, BORCS7, BPGM, BPIFA1, BRAF, BRCA1, BRINP1
9. BST1, BST2, BTBD10, BTBD17, BTG1, BTK, BTLA, BTN1A1, BTN2A2, BTNL9, BYSL, C0HKE8, C1QA, C1QB, C1QC, C1QL1, C1QTNF1, C2, C3, C3AR1, C4B, C5AR1, C7, CABLES1, CABP5, CABS1, CACNA1B, CACNA1D, CACNA1E, CACNA1F, CACNA1I, CACNA2D1, CACNA2D2, CACNA2D3, CACNA2D4, CACNB1, CACNB3, CACNB4, CACNG2, CACNG5, CACNG7, CADM1, CADM4, CADPS2, CALB1, CALB2, CALCA, CALCB, CALCR, CALCRL
10. CALD1, CALML4, CALN1, CAMK2A, CAMK2B, CAMK2D, CAMK2N1, CAMK4, CAMKV, CAMP, CAPN1, CAPZA3, CARD10, CARD6, CARM1, CARNS1, CARTPT, CASK, CASP6, CASQ2, CASR, CASZ1, CATIP, CATSPERZ, CAV1, CAV3, CBARP, CBLN1, CBR1, CBS, CBX3, CBX4, CBY2, CCDC136, CCDC141, CCDC17, CCDC181, CCDC184, CCDC28B, CCDC30, CCDC39, CCDC54, CCDC85C, CCDC91, CCDC92, CCK, CCKAR, CCKBR, CCL11, CCL17
11. CCL19, CCL2, CCL20, CCL22, CCL24, CCL25, CCL3, CCL4, CCL5, CCL7, CCM2, CCN1, CCN2, CCN3, CCN4, CCN5, CCNA2, CCNB1, CCND2, CCR1, CCR10, CCR2, CCR3, CCR4, CCR5, CCR6, CCR7, CCR8, CCR9, CCRL2, CD109, CD14, CD160, CD163, CD163L1, CD177, CD180, CD19, CD2, CD200, CD200R1, CD207, CD22, CD226, CD24, CD244, CD247, CD248, CD27, CD274
12. CD28, CD2AP, CD300A, CD300E, CD300LG, CD33, CD34, CD36, CD37, CD38, CD3D, CD3E, CD3G, CD4, CD40, CD40LG, CD44, CD46, CD47, CD48, CD5, CD52, CD53, CD55, CD5L, CD6, CD68, CD69, CD7, CD70, CD72, CD74, CD79A, CD79B, CD80, CD81, CD82, CD83, CD84, CD86, CD8A, CD8B, CD9, CD93, CDC42BPA, CDC42BPB, CDC42EP4, CDC42EP5, CDCP1, CDH1
13. CDH11, CDH13, CDH15, CDH16, CDH17, CDH19, CDH2, CDH3, CDH4, CDH5, CDH6, CDH9, CDHR1, CDHR2, CDK14, CDK17, CDK5, CDK8, CDKL1, CDKL5, CDKN1C, CDKN2A, CDKN2D, CDKN3, CDO1, CDON, CDRT4, CDX1, CDX2, CEACAM1, CEACAM5, CEBPA, CEBPB, CEBPD, CEL, CELA1, CELA2A, CELA3A, CELA3B, CELF6, CELSR2, CENPA, CENPF, CERK, CERS5, CETN1, CFAP126, CFAP144P1, CFAP44, CFAP54
14. CFAP65, CFB, CFD, CFP, CFTR, CGA, CHAD, CHAT, CHD6, CHEK1, CHEK2, CHGA, CHGB, CHIT1, CHKA, CHMP1A, CHN1, CHN2, CHODL, CHRM3, CHRNA3, CHRNA6, CHRNB3, CHRNB4, CHST1, CHST12, CHSY1, CIB1, CIB2, CIBAR2, CIDEA, CIDEC, CILP, CIMAP1B, CIMAP3, CIMIP2B, CIMIP4, CITED1, CITED4, CKAP2, CKAP2L, CKAP4, CKB, CKM, CKMT1A, CKMT2, CLASP2, CLCA1, CLCNKA, CLCNKB
15. CLDN1, CLDN10, CLDN11, CLDN14, CLDN15, CLDN16, CLDN18, CLDN19, CLDN2, CLDN4, CLDN5, CLDN6, CLDN7, CLDN8, CLDN9, CLEC10A, CLEC12A, CLEC14A, CLEC1A, CLEC1B, CLEC2D, CLEC3B, CLEC4D, CLEC4E, CLEC4F, CLEC4G, CLEC7A, CLEC9A, CLGN, CLIC3, CLIC4, CLIC5, CLIC6, CLOCK, CLPS, CLSTN2, CLSTN3, CLU, CMA1, CMAHP, CMIP, CMKLR1, CMTM5, CMTM6, CMTM8, CNGA1, CNGA2, CNGA3, CNGA4, CNGB1
16. CNN1, CNP, CNPPD1, CNPY1, CNR1, CNR2, CNRIP1, CNTF, CNTN4, CNTNAP2, COBL, COBLL1, COG7, COL10A1, COL11A1, COL11A2, COL12A1, COL13A1, COL14A1, COL15A1, COL18A1, COL1A1, COL1A2, COL20A1, COL22A1, COL23A1, COL25A1, COL2A1, COL3A1, COL4A1, COL4A2, COL4A3, COL4A4, COL4A5, COL5A1, COL5A2, COL5A3, COL6A1, COL6A2, COL6A3, COL7A1, COL8A1, COL9A1, COL9A3, COLEC11, COLEC12, COMP, COPG1, COPZ2, CORIN
17. CORO2B, CORO6, COX4I2, COX6A2, COX6B2, COX7B2, COX8C, CP, CPA1, CPA2, CPA3, CPB1, CPE, CPEB4, CPLX1, CPLX3, CPM, CPNE3, CPNE4, CPNE5, CPNE6, CPPED1, CPQ, CPS1, CPT1A, CPT1B, CPXM1, CR2, CRABP1, CRACR2B, CRB1, CRB2, CREB1, CREB3L1, CREB3L2, CREB3L3, CREB3L4, CREB5, CREBRF, CRELD2, CREM, CRH, CRHBP, CRHR1, CRIPTO, CRISP2, CRLF1, CRLF2, CRLS1, CRMP1
18. CROCC, CROT, CRP, CRTAC1, CRX, CRYAB, CRYBA1, CRYBA2, CRYGN, CRYL1, CRYM, CSDC2, CSF1R, CSF2, CSF2RB, CSF3, CSF3R, CSN1S1, CSN2, CSN3, CSPG4, CSPG5, CSPP1, CSRNP1, CSRP3, CST7, CST8, CST9, CSTB, CTH, CTHRC1, CTLA4, CTNNAL1, CTNNB1, CTNND1, CTNS, CTRB1, CTRC, CTSA, CTSD, CTSE, CTSG, CTSH, CTSK, CTSS, CTSW, CTTNBP2, CTXN2, CTXN3, CUL5
19. CUX2, CWC22, CWH43, CX3CL1, CX3CR1, CXCL1, CXCL10, CXCL12, CXCL14, CXCL16, CXCL17, CXCL2, CXCL3, CXCR1, CXCR2, CXCR3, CXCR4, CXCR5, CXCR6, CYB561, CYBA, CYBB, CYBRD1, CYCS, CYFIP1, CYGB, CYP11A1, CYP11B2, CYP17A1, CYP19A1, CYP1A1, CYP1A2, CYP1B1, CYP24A1, CYP26B1, CYP27A1, CYP27B1, CYP2E1, CYP2S1, CYP2U1, CYP4B1, CYP7A1, CYSLTR1, CYTH3, CYTH4, CYTIP, CYTL1, DAB1, DAB2, DACH1
20. DACT1, DAO, DAPL1, DAPP1, DAZL, DBH, DBI, DBNDD2, DBX1, DCAF12, DCAF7, DCLK1, DCLK3, DCN, DCSTAMP, DCT, DCTN1, DCX, DDC, DDN, DDR1, DDR2, DDX3Y, DDX4, DEFA1B, DEFA3, DEFA5, DEFB1, DEFB103B, DEFB119, DEGS2, DENND5B, DEPTOR, DERL3, DES, DGAT1, DGAT2, DGKA, DGKB, DGKH, DGKI, DGKZ, DHCR24, DHCR7, DHH, DHRS3, DIABLO, DIAPH2, DIO1, DIO2
21. DIO3, DIPK1B, DISP2, DKK1, DKK3, DKKL1, DLG4, DLGAP1, DLK1, DLL1, DLL3, DLL4, DLX1, DLX2, DLX3, DLX5, DMBT1, DMC1, DMD, DMKN, DMPK, DMRT1, DMRT2, DMRTB1, DNAAF1, DNAH12, DNAH6, DNAJB14, DNAJB3, DNAJC6, DNASE1L3, DNASE2B, DNER, DNM3, DNMT3B, DNPH1, DNTT, DOC2B, DOCK1, DOCK2, DOCK5, DOCK8, DOK2, DOK3, DPEP1, DPF1, DPP10, DPP4, DPP7, DPPA2
22. DPPA3, DPPA4, DPT, DPY19L1, DPYSL5, DRAM1, DRAXIN, DRC12, DRD2, DRD3, DRD4, DRGX, DSC3, DSG2, DSG4, DTD1, DTX1, DUOXA2, DUSP1, DUSP14, DUSP15, DUSP2, DUSP23, DUSP26, DUSP4, DUSP5, DUSP8, DUSP9, DYNC1I1, DYNC2I1, DYNLRB2, DYNLT1, DYRK1A, DYSF, DZANK1, E2F8, EAF2, EBF1, EBF2, EBF3, ECE1, ECM1, ECSCR, ECT2, EDARADD, EDEM1, EDEM2, EDIL3, EDN1, EDN3
23. EDNRA, EDNRB, EDRF1, EFCAB10, EFEMP1, EFNA2, EFNA3, EFNA5, EFNB1, EFNB2, EFNB3, EGF, EGFL6, EGFL7, EGFL8, EGFR, EGLN3, EGR1, EGR3, EGR4, EHD2, EHD3, EHD4, EHF, EID2, ELANE, ELAVL3, ELF1, ELF3, ELF5, ELK3, ELMO1, ELMOD3, ELN, ELOVL2, ELOVL3, ELOVL7, EMC2, EMC7, EMCN, EMID1, EMILIN1, EMILIN2, EML1, EML2, EML5, EMP1, EMP2, EMX1, EMX2
24. EN1, ENAH, ENC1, ENDOD1, ENG, ENKUR, ENO2, ENO3, ENPEP, ENPP1, ENPP2, ENPP3, ENPP4, ENPP5, ENPP6, ENTPD1, ENTPD2, ENTPD5, ENTREP3, EOMES, EPAS1, EPB41, EPB41L2, EPB41L4B, EPB41L5, EPB42, EPCAM, EPDR1, EPHA3, EPHA4, EPHA7, EPHB1, EPHB2, EPHB4, EPHX1, EPHX2, EPN2, EPO, EPOR, EPPK1, EPS8, EPSTI1, EPX, ERAS, ERBB2, ERBB4, ERC2, ERCC1, ERG, ERMAP
25. ERMN, ERN1, ERO1B, ESAM, ESM1, ESPN, ESR1, ESRP1, ESRRB, ESRRG, ESYT3, ETF1, ETS1, ETV1, ETV2, ETV5, ETV6, EVC2, EVX1, EVX2, EXO1, EXOC3L1, EXT1, EYA1, EYA4, EZH1, EZH2, EZR, F10, F11R, F13A1, F2R, F2RL1, F5, F7, F8, FA2H, FABP1, FABP2, FABP4, FABP5, FABP6, FABP7, FABP9, FADS1, FADS2, FAH, FAHD1, FAIM, FAM110A
26. FAM124A, FAM131C, FAM161A, FAM167B, FAM177A1, FAM181B, FAM216B, FAM229A, FAM81A, FAP, FAR2, FAS, FASLG, FASN, FAT1, FAT3, FBLN2, FBLN5, FBLN7, FBN1, FBP1, FBP2, FBXO11, FBXO15, FBXO32, FBXO33, FBXO44, FBXO7, FBXO9, FBXW11, FBXW7, FCER1A, FCGBP, FCGR1A, FCGR2B, FCGR3A, FCGR3B, FCHSD2, FCMR, FCRLA, FECH, FERMT1, FERMT3, FETUB, FEV, FEZF2, FFAR1, FFAR2, FFAR3, FFAR4
27. FGA, FGB, FGD2, FGD5, FGF1, FGF10, FGF12, FGF13, FGF18, FGF2, FGF23, FGF4, FGF5, FGF7, FGFR1, FGFR2, FGFR3, FGFR4, FGG, FGL1, FGL2, FGR, FHL1, FHL2, FHL5, FIBIN, FIGN, FILIP1, FILIP1L, FKBP10, FKBP11, FKBP1B, FKBP5, FKBP6, FKBP7, FLG, FLI1, FLNA, FLNC, FLOT2, FLRT1, FLRT3, FLT1, FLT3, FLT4, FLYWCH1, FMNL1, FMO1, FMO2, FMO5
28. FMOD, FN1, FOLR1, FOLR2, FOS, FOSB, FOSL1, FOSL2, FOXA1, FOXA2, FOXA3, FOXC1, FOXC2, FOXD1, FOXD2, FOXD3, FOXE1, FOXF1, FOXF2, FOXI1, FOXJ1, FOXK1, FOXL2, FOXM1, FOXN4, FOXO1, FOXO4, FOXP1, FOXP3, FOXP4, FOXQ1, FPR1, FRAS1, FRK, FRMD3, FRRS1L, FRYL, FRZB, FSD1, FSHB, FSHR, FST, FSTL1, FSTL3, FSTL5, FUOM, FUT4, FUT9, FXYD2, FXYD3
29. FXYD4, FXYD5, FXYD7, FYN, FZD1, FZD2, FZD4, FZD6, FZD7, G0S2, G6PC1, G6PC2, GABBR1, GABBR2, GABRA1, GABRA4, GABRA5, GABRB3, GABRG2, GABRP, GAD1, GAD2, GADD45B, GADL1, GAL, GALC, GALNT12, GALNT14, GALNT5, GALNT6, GALNT9, GALNTL5, GALNTL6, GAMT, GAP43, GAPDH, GAPDHS, GARIN5A, GAS6, GASK1B, GAST, GATA1, GATA2, GATA3, GATA4, GATA5, GATA6, GBA2, GBP2, GC
30. GCDH, GCG, GCGR, GCK, GCLC, GCM1, GCM2, GCNT2, GDA, GDAP1, GDF10, GDF15, GDF3, GDF5, GDNF, GDPD3, GEM, GFAP, GFI1, GFI1B, GFRA1, GFRA2, GFRA3, GFY, GGH, GGNBP1, GGT1, GGT6, GGT7, GH1, GHR, GHRL, GHSR, GIMAP1, GIMAP4, GIMAP5, GIP, GJA1, GJA4, GJA5, GJB1, GJB2, GJB3, GJB4, GJB6, GJC1, GJC2, GJC3, GJD2, GKAP1
31. GKN1, GKN2, GLI1, GLI3, GLP1R, GLP2R, GLS, GLS2, GLUL, GLYAT, GLYCAM1, GMPPA, GNAI1, GNAI2, GNAL, GNAT3, GNAZ, GNB3, GNB4, GNG11, GNG13, GNG2, GNG4, GNG7, GNGT1, GNGT2, GNL3, GNL3L, GNRHR, GOLGA7B, GOLIM4, GOLPH3, GOLT1A, GP1BA, GP1BB, GP2, GP5, GP9, GPA33, GPAT4, GPATCH8, GPBAR1, GPC3, GPC4, GPER1, GPHN, GPIHBP1, GPM6A, GPNMB, GPR119
32. GPR132, GPR162, GPR17, GPR171, GPR179, GPR182, GPR183, GPR22, GPR25, GPR34, GPR37, GPR37L1, GPR50, GPR55, GPR62, GPR68, GPR88, GPRASP2, GPRC5A, GPRC5B, GPRC6A, GPSM1, GPX1, GPX2, GRAMD1C, GRAMD2A, GRAP2, GRB14, GREM1, GRIA1, GRIA3, GRIA4, GRID2, GRIK2, GRIN1, GRIN2B, GRIN2D, GRIN3A, GRIP1, GRM1, GRM3, GRM4, GRM5, GRM6, GRM8, GRSF1, GRWD1, GSC, GSG1, GSN
33. GSTA1, GSTA2, GSTA3, GSTA4, GSTM3, GSTM5, GSTT1, GSTT4, GSTZ1, GTSF1, GUCA2A, GUCA2B, GULP1, GXYLT2, GYPA, GYPC, GZMA, GZMB, GZMK, GZMM, H1-3, H1-7, H1-9P, H19, H2AB1, H2AC4, H2AC6, H2AX, H2AZ1, H2BC12, H2BC21, H2BC7, H3C11, H6PD, HAAO, HAL, HAMP, HAND1, HAND2, HAP1, HAPLN1, HAPLN2, HAS1, HAS2, HAVCR1, HAVCR2, HBEGF, HCK, HCN1, HDAC11
34. HDAC6, HDC, HEBP2, HEMGN, HEPACAM, HEPACAM2, HES1, HES5, HEXA, HEXIM1, HEY1, HEY2, HEYL, HFE, HGD, HGF, HHEX, HHIP, HIF1A, HIGD1B, HILPDA, HIP1R, HIRIP3, HIVEP2, HIVEP3, HJURP, HK2, HLF, HLX, HMBOX1, HMBS, HMG20A, HMGA1, HMGA2, HMGB2, HMGB3, HMGB4, HMGCS1, HMGCS2, HMMR, HMOX1, HMOX2, HNF1B, HNF4A, HNMT, HOMER2, HOOK1, HOPX, HOXA5, HOXB4
35. HOXB5, HOXC10, HOXC13, HOXC4, HOXC6, HOXC8, HOXC9, HOXD8, HP, HPCA, HPCAL4, HPGD, HPGDS, HRH1, HRH2, HS2ST1, HS3ST1, HS3ST3A1, HS6ST2, HSD11B1, HSD11B2, HSD17B1, HSD17B3, HSD3B1, HSPA12A, HSPA13, HSPA2, HSPB1, HSPB6, HSPB7, HSPB8, HSPB9, HSPBAP1, HSPG2, HTATSF1, HTR1B, HTR2C, HTR3A, HTRA1, HTRA2, HVCN1, HYAL2, I7HJS4, IAPP, IBSP, ICAM1, ICAM2, ICAM5, ICOS, ID1
36. ID2, ID3, ID4, IDO1, IDS, IFI27, IFI30, IFI44, IFIT1, IFIT3, IFITM1, IFITM3, IFNAR2, IFNG, IFT43, IFT74, IGBP1, IGF1, IGF1R, IGF2, IGF2BP3, IGFBP1, IGFBP2, IGFBP3, IGFBP5, IGFBP6, IGFBP7, IGFBPL1, IGHA1, IGHD, IGHE, IGHG1, IGHG3, IGHM, IGKC, IGLC1, IGLC2, IGLC3, IGLL1, IGLON5, IGLV1-36, IGLV1-40, IGLV1-44, IGLV1-47, IGLV1-50, IGLV1-51, IGLV10-54, IGLV11-55, IGSF1, IGSF21
37. IHH, IKZF1, IKZF2, IL10, IL10RA, IL12RB1, IL12RB2, IL13, IL13RA1, IL16, IL17A, IL17F, IL17RA, IL17RB, IL17RE, IL18R1, IL1A, IL1B, IL1R1, IL1R2, IL1RL1, IL1RN, IL2, IL21, IL21R, IL22, IL23A, IL24, IL25, IL2RA, IL2RB, IL2RG, IL33, IL34, IL3RA, IL4, IL4R, IL5, IL5RA, IL6, IL6ST, IL7, IL7R, IL9, ILDR2, ILK, IMPDH1, INA, INAFM1, INAFM2
38. INCENP, INF2, INHA, INHBA, INHBB, INMT, INPP4B, INSC, INSL3, INSL5, INSR, INSRR, INSYN2A, INTS6, IQCF1, IQCF3, IQCG, IQGAP2, IQSEC1, IRAG1, IRAG2, IRAK3, IRF2, IRF3, IRF4, IRF5, IRF6, IRF7, IRF8, IRGC, IRX1, IRX2, IRX3, IRX5, IRX6, ISCA1, ISG15, ISG20, ISL1, ISL2, ISOC1, ISX, ITGA1, ITGA2, ITGA2B, ITGA3, ITGA4, ITGA5, ITGA6, ITGA7
39. ITGA8, ITGA9, ITGAE, ITGAL, ITGAM, ITGAV, ITGAX, ITGB1, ITGB2, ITGB3, ITGB4, ITGB5, ITGB6, ITGB7, ITGB8, ITGBL1, ITIH3, ITIH5, ITK, ITLN1, ITM2B, ITM2C, ITPR2, ITPR3, IVL, IYD, IZUMO1R, JAG1, JAK2, JAKMIP1, JAZF1, JCHAIN, JPH2, JPH3, JUNB, KANK1, KAT2B, KAZALD1, KCNA1, KCNA2, KCNA3, KCNA5, KCNAB1, KCNAB2, KCNB1, KCNB2, KCNC1, KCNC2, KCNC4, KCND2
40. KCND3, KCNE1, KCNE2, KCNE3, KCNG2, KCNH2, KCNH7, KCNIP2, KCNIP3, KCNJ1, KCNJ10, KCNJ11, KCNJ16, KCNJ2, KCNJ6, KCNJ8, KCNK1, KCNK16, KCNK3, KCNK9, KCNMA1, KCNMB1, KCNN2, KCNN4, KCNQ1, KCNQ2, KCNQ3, KCNQ5, KCNT1, KCTD8, KDELR3, KDM3A, KDR, KEL, KHK, KIF13B, KIF15, KIF1C, KIF20B, KIF23, KIF2B, KIF5B, KIF6, KIF9, KIFBP, KIR3DL1, KISS1, KIT, KL, KLC2
41. KLF1, KLF15, KLF2, KLF3, KLF4, KLF5, KLF6, KLF9, KLHDC4, KLHDC8A, KLHL2, KLHL3, KLHL41, KLHL5, KLHL6, KLK1, KLK10, KLK6, KLK8, KLRB1, KLRC1, KLRC2, KLRD1, KLRG1, KLRK1, KMO, KMT2C, KPNA4, KPRP, KRT1, KRT10, KRT13, KRT14, KRT15, KRT16, KRT17, KRT18, KRT19, KRT2, KRT20, KRT23, KRT36, KRT4, KRT5, KRT6A, KRT6B, KRT7, KRT8, KRT81, KRT84
42. KRT86, KRTCAP3, L1CAM, L1TD1, LAD1, LAG3, LAIR1, LAMA2, LAMA3, LAMA5, LAMB1, LAMB2, LAMB3, LAMC1, LAMC2, LAMC3, LAMP3, LAMP5, LAPTM5, LARP1B, LAS1L, LAT, LATS2, LBP, LCAT, LCK, LCN2, LCORL, LCT, LDB1, LDB2, LDB3, LDHC, LDOC1, LEF1, LELP1, LEP, LEPR, LGALS12, LGALS2, LGALS3, LGALS4, LGALS7B, LGALS8, LGI4, LGR4, LGR5, LGR6, LHB, LHCGR
43. LHFPL3, LHFPL5, LHFPL6, LHX1, LHX2, LHX3, LHX5, LHX6, LHX8, LHX9, LIF, LIFR, LILRA5, LIMA1, LIME1, LIN7A, LINGO1, LINGO2, LIPC, LIPF, LIPG, LIX1, LMAN2L, LMCD1, LMNA, LMNB1, LMO2, LMO3, LMO7, LMOD1, LMX1A, LMX1B, LNPK, LOX, LOXL2, LOXL4, LPCAT1, LPCAT2, LPGAT1, LPIN1, LRATD1, LRG1, LRIG1, LRP1, LRP2, LRP4, LRP5, LRP8, LRRC18, LRRC23
44. LRRC26, LRRC32, LRRC45, LRRC46, LRRC49, LRRC57, LRRC66, LRRIQ1, LRRK1, LRRN4, LRRTM1, LRTM1, LSAMP, LSR, LST1, LTA, LTA4H, LTB, LTBR, LTC4S, LTF, LUC7L2, LUM, LUZP2, LY6D, LY6E, LY75, LY86, LYL1, LYN, LYNX1, LYPD1, LYPD8, LYST, LYVE1, LZTFL1, MAB21L2, MACROD1, MACROH2A1, MADCAM1, MAEL, MAF, MAFA, MAFB, MAFF, MAFG, MAG, MAGEA4, MAGED1, MAGEE1
45. MAGI2, MALL, MANEA, MANF, MAOA, MAOB, MAP2, MAP2K4, MAP3K2, MAP3K20, MAP3K7CL, MAP3K8, MAP6, MAP7D2, MAP9, MAPK1, MAPK14, MAPK15, MAPK7, MAPK8, MAPK8IP2, MAPKAP1, MAPT, MARCHF1, MARCHF11, MARCKSL1, MARCO, MARK2, MARVELD1, MASP2, MAST1, MATK, MATN1, MATN2, MATN3, MATN4, MB, MBD2, MBL2, MBNL3, MBOAT1, MBP, MC1R, MC2R, MC4R, MCAM, MCC, MCEMP1, MCOLN3, MCTP2